A mathematical model

Compartments: lung compartment ; gut lumen compartment ; intestinal tissue compartment ; plasma compartment ; red blood cell compartment ; Metallothionein compartment; liver compartment ; kidney compartment ; rest of body compartment ; feces compartment ; urine compartment 

Species
- amount in lung [lung compartment]: symbol LUNG; initial 0
- amount in lumen [gut lumen compartment]: symbol GUT_LUMEN; initial 0
- amount in intestinal tissue [intestinal tissue compartment]: symbol INTESTINE_TISSUE; initial 0
- amount in plasma [plasma compartment]: symbol PLASMA; initial 0
- amount in red blood cells [red blood cell compartment]: symbol RBC
- amount in metallothionein [Metallothionein compartment]: symbol META; initial 0
- amount in liver [liver compartment]: symbol LIVER; initial 0
- amount in kidney [kidney compartment]: symbol KIDNEY; initial 0
- amount in restbody [rest of body compartment]: symbol OTHER; initial 0
- cumulative amount in feces [feces compartment]: symbol FECES; initial 0
- cumulative amount in urine [urine compartment]: symbol URINE; initial 0

Reactions
1. _J0: amount in lung [lung compartment] <=> amount in lumen [gut lumen compartment]
   rate = k4 * LUNG
2. _J1: amount in lung [lung compartment] <=> amount in metallothionein [Metallothionein compartment]
   rate = uptakeMT_Lung
3. _J2: amount in lung [lung compartment] <=> amount in plasma [plasma compartment]
   rate = uptakePlasma_Lung
4. _J3: amount in lumen [gut lumen compartment] <=> amount in intestinal tissue [intestinal tissue compartment]
   rate = k5_active * kabs * GUT_LUMEN
5. _J4: amount in lumen [gut lumen compartment] <=> cumulative amount in feces [feces compartment]
   rate = (1 - k5_active) * kabs * GUT_LUMEN
6. _J5: amount in intestinal tissue [intestinal tissue compartment] <=> amount in metallothionein [Metallothionein compartment]
   rate = uptakeMT_GI
7. _J6: amount in intestinal tissue [intestinal tissue compartment] <=> amount in plasma [plasma compartment]
   rate = uptakePlasma_GI
8. _J7: amount in plasma [plasma compartment] <=> amount in restbody [rest of body compartment]
   rate = k9 * PLASMA
9. _J8: amount in restbody [rest of body compartment] <=> amount in plasma [plasma compartment]
   rate = k10 * OTHER
10. _J9: amount in plasma [plasma compartment] <=> cumulative amount in feces [feces compartment]
   rate = k11 * PLASMA
11. _J10: amount in plasma [plasma compartment] <=> amount in liver [liver compartment]
   rate = k12 * PLASMA
12. _J11: amount in liver [liver compartment] <=> amount in plasma [plasma compartment]
   rate = k13 * LIVER
13. _J12: amount in liver [liver compartment] <=> amount in metallothionein [Metallothionein compartment]
   rate = k14 * LIVER
14. _J13: amount in liver [liver compartment] <=> cumulative amount in feces [feces compartment]
   rate = k15 * LIVER
15. _J14: amount in plasma [plasma compartment] <=> amount in red blood cells [red blood cell compartment]
   rate = kx * PLASMA
16. _J15: amount in red blood cells [red blood cell compartment] <=> amount in metallothionein [Metallothionein compartment]
   rate = k16 * RBC
17. _J16: amount in metallothionein [Metallothionein compartment] <=> amount in kidney [kidney compartment]
   rate = k_MT_out * k17x * META
18. _J17: amount in metallothionein [Metallothionein compartment] <=> cumulative amount in urine [urine compartment]
   rate = k_MT_out * k17b * META
19. _J18: amount in kidney [kidney compartment] <=> amount in plasma [plasma compartment]
   rate = k18 * KIDNEY
20. _J19: amount in kidney [kidney compartment] <=> cumulative amount in urine [urine compartment]
   rate = k19x * KIDNEY

Rules and equations
- BWNominal = {BW_male_lifetime(AgeRef * 12) if sex = 1; otherwise BW_female_lifetime(AgeRef * 12)}
- Delta_BWs3 = BWRef / BWNominal
- year = time / 365 + Age
- Delta_BW = {1 + (Delta_BWs3 - 1) * year * 365 / 1095 if year * 365 <= 1095; otherwise Delta_BWs3}
- BW_male = {BW_male_lifetime(year * 12) * Delta_BW if year <= 79; otherwise 76 * Delta_BW}
- BW_female = {BW_female_lifetime(year * 12) * Delta_BW if year <= 79; otherwise 68 * Delta_BW}
- wbw = {BW_male if sex = 1; otherwise BW_female}
- hct_mid = 1.12815e-06 * year^3 - 0.000172362 * year^2 + 0.00815264 * year + 0.327363
- hct = {0.359 if year <= 2; hct_mid if year < 18; otherwise 0.424845}
- vb_male = {((-0.027) * year + 0.077) * wbw if year < 1; otherwise 0.0761 / (1 + exp((-0.683) * year + 0.946)) * wbw}
- vb_female = {((-0.0273) * year + 0.0771) * wbw if year < 1; (3.28e-05 * year^3 - 0.00121 * year^2 + 0.0124 * year + 0.0386) * wbw if year < 14.0197; otherwise 0.065 * wbw}
- vb = {vb_male if sex = 1; otherwise vb_female}
- vp = (1 - hct) * vb
- vrbc = hct * vb
- vk_male = {(0.0042 + (0.00767 - 0.0042) * exp((-0.206) * year)) * wbw if year <= 79; otherwise (0.0042 + 2.96907e-10) * wbw}
- vk_female = {(0.0046 + (0.00709 - 0.0046) * exp((-0.221) * year)) * wbw if year <= 79; otherwise (0.0046 + 6.51406e-11) * wbw}
- vk = {vk_male if sex = 1; otherwise vk_female}
- vlungs = {0.0068 * wbw if sex = 1; otherwise 0.007 * wbw}
- vint_male = {((-8.2562e-05) * year^2 + 0.0013523 * year + 0.01293) * wbw if year < 16; otherwise 0.014 * wbw}
- vint_female = {((-7.421e-05) * year^2 + 0.001276 * year + 0.01298) * wbw if year < 14.4533; otherwise 0.016 * wbw}
- vintestine = {vint_male if sex = 1; otherwise vint_female}
- vl_male = {(0.0247 + (0.0409 - 0.0247) * exp((-0.218) * year)) * wbw if year <= 79; otherwise (0.0247 + 5.3715e-10) * wbw}
- vl_female = {(0.0233 + (0.038 - 0.0233) * exp((-0.122) * year)) * wbw if year <= 79; otherwise (0.0233 + 9.58489e-07) * wbw}
- vl = {vl_male if sex = 1; otherwise vl_female}
- vother = wbw - (vk + vb + vl + vintestine + vlungs)
- wbw_f = vk + vb + vl + vintestine + vlungs + vother
- ucr_base = 0.032 + 0.02098 * year + 0.009104 * year^2 - 0.000455 * year^3 + 7.578e-06 * year^4 - 4.232e-08 * year^5
- ucr = {ucr_base * Delta_creat if year <= 70; otherwise 0.865756 * Delta_creat}
- Vurine = 0.0294 * wbw_f
- k5_active = {k5_h if sex = 1; otherwise k5_f}
- k19x = {k19 if year <= 30; otherwise k19 + k21 * (year - 30)}
- k17_decline = k17 - k17 / 3 * (year - 30) / 50
- k17x = {k17 if year <= 30; 0 if k17_decline < 0; otherwise k17_decline}
- k17b = 1 - k17x
- wbw0 = {3.93843 if sex = 1; otherwise 3.9324}
- vb0 = {0.077 * wbw0 if sex = 1; otherwise 0.0771 * wbw0}
- Acord_total = Ccord * vb0
- uptakeTotal_Lung = k3 * LUNG
- uptakeTotal_GI = k6 * INTESTINE_TISSUE
- TOTAL_UPTAKE = uptakeTotal_Lung + uptakeTotal_GI
- UPTAKE_MT_SMOOTH = 0.01 * k8
- UPTAKE_MT = k7 * TOTAL_UPTAKE + (k8 - k7 * TOTAL_UPTAKE) / (1 + exp((k8 - k7 * TOTAL_UPTAKE) / UPTAKE_MT_SMOOTH))
- UPTAKE_PLASMA = TOTAL_UPTAKE - UPTAKE_MT
- uptakeMT_Lung = {0 if TOTAL_UPTAKE <= 0; otherwise UPTAKE_MT * uptakeTotal_Lung / TOTAL_UPTAKE}
- uptakeMT_GI = {0 if TOTAL_UPTAKE <= 0; otherwise UPTAKE_MT * uptakeTotal_GI / TOTAL_UPTAKE}
- uptakePlasma_Lung = uptakeTotal_Lung - uptakeMT_Lung
- uptakePlasma_GI = uptakeTotal_GI - uptakeMT_GI
- BLOOD = RBC + k20 * (PLASMA + META)
- BLOOD_burden = BLOOD / vb
- kidney_burden = KIDNEY / vk
- ur = k_MT_out * k17b * META + k19x * KIDNEY
- Conc_urine_cd = ur / Vurine
- ucdcr = ur / ucr
- total_internal = GUT_LUMEN + INTESTINE_TISSUE + LUNG + RBC + META + LIVER + KIDNEY + OTHER + PLASMA
- Excreted = FECES + URINE

Functions
- BW_male_lifetime(mval) = 3.93843 + 0.75182 * mval - 0.0202379 * mval^2 + 0.000292168 * mval^3 - 2.06762e-06 * mval^4 + 8.469e-09 * mval^5 - 2.18843e-11 * mval^6 + 3.69978e-14 * mval^7 - 4.09908e-17 * mval^8 + 2.8748e-20 * mval^9 - 1.15973e-23 * mval^10 + 2.0526e-27 * mval^11
- BW_female_lifetime(mval) = 3.9324 + 0.686646 * mval - 0.0194991 * mval^2 + 0.00031311 * mval^3 - 2.46665e-06 * mval^4 + 1.11322e-08 * mval^5 - 3.1314e-11 * mval^6 + 5.69374e-14 * mval^7 - 6.70695e-17 * mval^8 + 4.94786e-20 * mval^9 - 2.07925e-23 * mval^10 + 3.80037e-27 * mval^11

Parameters
k3 (First-order transfer rate constant from lung to total systemic uptake) = 0.05 86400*second^-1; k4 (First-order transfer rate constant from lung to GI) = 0.005 86400*second^-1; kabs (First-order rate constant (added explicitly for unit consistency)) = 1 86400*second^-1; k5_h (Fraction of absorbed Cd in gut transferred to intestine in males) = 0.05 dimensionless; k5_f (Fraction of absorbed Cd in gut transferred to intestine in females) = 0.1 dimensionless; k6 (First-order transfer rate constant from intestine to total systemic uptake) = 0.05 86400*second^-1; k7 (Fraction of total systemic Cd uptake to the metallothionein) = 0.25 dimensionless; k8 (Maximum Cd flux into the metallothionein) = 1 10^-6 gram 86400*second^-1; k_MT_out (First-order turnover rate constant for MT-bound Cd (added explicitly for unit consistency)) = 1 86400*second^-1; k9 (kinetic constant rate PLASMA -> OTHER tissues) = 0.44 86400*second^-1; k10 (kinetic constant rate OTHER tissues -> PLASMA) = 0.00014 86400*second^-1; k11 (kinetic constant rate PLASMA -> feces) = 0.27 86400*second^-1
k12 (kinetic constant rate PLASMA -> liver) = 0.25 86400*second^-1; k13 (kinetic constant rate liver -> PLASMA) = 3e-05 86400*second^-1; k14 (kinetic constant rate liver -> MT pool) = 0.00016 86400*second^-1; k15 (kinetic constant rate liver -> feces) = 5e-05 86400*second^-1; kx (kinetic constant rate PLASMA -> RBC) = 0.04 86400*second^-1; k16 (kinetic constant rate RBC-> MT pool) = 0.012 86400*second^-1; k17 (Fraction of MT-bound Cd removal to KIDNEY; remainder goes directly to urine.) = 0.95 dimensionless; k18 (kinetic constant rate KIDNEY -> PLASMA) = 1e-05 86400*second^-1; k19 (urine elimination rate constant) = 0.00014 86400*second^-1; k21 (Age-dependent increase in kidney-to-urine elimination after age 30) = 1.1e-06 31557600*second^-1; k20 (Fraction of PLASMA + META Cd amounts to calculated whole-blood Cd) = 0.1 dimensionless; sex (sex discrimination) = 2 dimensionless
Age (Age of the individual at start of simulation) = 30 31557600*second; AgeRef (Reference age used for scaling of nominal body weight to reference body weight) = 30 31557600*second; BWRef (Body weight of individual at reference age) = 85 10^3 gram; Delta_creat (Individual multiplicative adjustment to predicted urine creatinine output) = 1 dimensionless; Ccord (Measured Cd concentration in cord whole blood used to initialize birth Cd amount) = 0 10^-6 gram 86400*second^-1

Initial assignments
- RBC = Acord_total

This is Cd_mod_v3 (SBML model, repository fair-pbk/pbk-cd).